Organism: Homo sapiens

Regulation collected from pathway and interaction resources:
FYN (Tyrosine-protein kinase Fyn) acts on [this gene product] [HPRD, PhosphoPoint, PhosphoSite, REACH, iPTMnet; PMID 11598189, 19258392, 32297092]
PRKCA (Protein kinase C alpha type) acts on [this gene product] [PhosphoSite; PMID 21399631, 31753918]
SRC (Proto-oncogene tyrosine-protein kinase Src) activates [this gene product] [PhosphoSite, REACH, SIGNOR, Sparser, iPTMnet; PMID 24983503, 26923594]
LGI3 (Leucine-rich repeat LGI family member 3) acts on [this gene product] [connectomeDB2020; PMID 20461023]
AR (Androgen receptor) regulates transcription of [this gene product] [HTRIdb; PMID 20610535]
FOXP3 (Forkhead box protein P3) regulates transcription of [this gene product] [HTRIdb; PMID 20554955]
hsa-miR-124-3p targets the mRNA of [this gene product] [miRTarBase; PMID 24330780, 26002553]
hsa-miR-485-5p targets the mRNA of [this gene product] [miRTarBase; PMID 26807169]
Phosphorylation at Tyr56 by SRC [PhosphoSite, REACH, SIGNOR, Sparser; PMID 26923594, 24983503]
Phosphorylation at Tyr149 by SRC [PhosphoSite, REACH, SIGNOR, Sparser; PMID 26923594, 24983503]
Phosphorylation at Tyr160 by FYN [PhosphoSite, REACH; PMID 32297092]
Phosphorylation at Ser315 by PRKCA [PhosphoSite]
Binding partners, no direction known: APP [HPRD, Lit-BM-17; PMID 16480949]; ARG1 [HPRD, InnateDB, SPIKE; PMID 17113085]; CAV1 [BioGRID, SPIKE; PMID 25204797, 17145710]; FLOT2 [HINT, HPRD, InnateDB, IntAct, Lit-BM-17, NetPath, SPIKE; PMID 17113085, 19404397, 24167781, 24809731, 30021884, 19318123]; GOLM1 [HPRD, SPIKE; PMID 16169070]; NGB [HPRD, SPIKE; PMID 15120622, 16189514]; SORBS1 [BioGRID, HINT, HPRD, KEGG, Lit-BM-17, Wang; PMID 11481476, 15939299, 11001060, 15128873, 17548467]

Intercellular roles and location: cell surface, extracellular, intracellular, intracellular intercellular related, plasma membrane, receptor
NetPath pathways: Epidermal growth factor receptor (EGFR)

Target: FLOT1
Identifier: O75955
Protein name: Flotillin-1